MNXR196932: reaction in the MetaNetX namespace

Reaction: S-adenosyl-L-homocysteine (MNXM1102167) + 5-hydroxyanthrotainin (MNXM1368222) = S-adenosyl-L-methionine (MNXM1363767) + 5-hydroxy-desmethylanthrotainin (MNXM1368221)
Mass and charge balanced.
Compounds:
- S-adenosyl-L-homocysteine (MNXM1102167; chebi:57856), C14H20N6O5S, charge 0, SMILES NC1=NC=NC2=C1N=CN2[C@@H]1O[C@H](CSCC[C@H]([NH3+])C(=O)[O-])[C@@H](O)[C@H]1O
- 5-hydroxyanthrotainin (MNXM1368222; chebi:218553), C20H17NO10, charge 0, SMILES COC1=CC2=CC3=C(C(=O)[C@]4(O)C(O)=C(C(N)=O)C(=O)C[C@]4(O)[C@H]3O)C(O)=C2C(O)=C1
- S-adenosyl-L-methionine (MNXM1363767; chebi:59789), C15H23N6O5S, charge 1, SMILES C[S+](CC[C@H]([NH3+])C(=O)[O-])C[C@H]1O[C@@H](N2C=NC3=C2N=CN=C3N)[C@H](O)[C@@H]1O
- 5-hydroxy-desmethylanthrotainin (MNXM1368221; seedM:cpd35975), C19H14NO10, charge -1, SMILES NC(=O)C1=C([O-])[C@@]2(O)C(=O)C3=C(C=C4C=C(O)C=C(O)C4=C3O)[C@H](O)[C@@]2(O)CC1=O

The same reaction in each source database:
- ModelSEED rxn45515: S-Adenosyl-L-methionine + 5-hydroxy-desmethylanthrotainin = S-Adenosyl-homocysteine + H+ + 5-hydroxyanthrotainin
